Organism: Homo sapiens

Causal relations, from stimulus to outcome:
IL13 (Interleukin-13) up-regulates the activity of IL4R by binding.
  Evidence (PMID 19880493; Homo sapiens): IL-4 and IL-13 have overlapping but distinct effects on MFs, dependent on a common IL-4R, with profound changes in the expression of a range of cellular proteins and functions broadly implicated in the regulation of inflammation and repair.

IL13 up-regulates IL4R by binding.
  Evidence (PMID 12704343; Homo sapiens): Both il-4 and il-13 use the IL-4R Chain as a component of their receptors.

IL4R (Interleukin-4 receptor subunit alpha) up-regulates the activity of JAK2 by phosphorylation.
  Evidence (PMID 18852293; Homo sapiens, macrophage): Downstream intracellular signaling from the IL-4IL-4Rc complex involves activation of the Jak1 and Jak3 kinases, phosphorylation of the Stat6 transcription factor, and activation of the insulin receptor substrate (IRS)-2 and Dok2-signaling intermediates. IL-13 initially binds to IL-13R1 with intermediate affinity, and then heterodimerizes with IL-4R. The IL-13IL-13R1IL-4R complex activates the Tyk2, Jak2, and Jak1 kinases and Stat6.

JAK2 (Tyrosine-protein kinase JAK2) up-regulates JAK2 by phosphorylation at Tyr868 (GSVEMCRyDPLQDNT), Tyr221 (IRAKIQDyHILTRKR), Tyr966 (QICKGMEyLGTKRYI).
  Evidence (PMID 20304997; Homo sapiens, HEK-293 cell): Tyrosines 868, 966, and 972 in the kinase domain of jak2 are autophosphorylated and required for maximal jak2 kinase activity
  Evidence (PMID 15143187; Homo sapiens, HEK-293 cell): Autophosphorylation of jak2 on tyrosines 221 and 570 regulates its activity with phosphorylation of tyrosine 221 increasing kinase activity

JAK2 up-regulates the activity of JAK2 by phosphorylation at Tyr221 (IRAKIQDyHILTRKR), Tyr637 (KFGSLDTyLKKNKNC), Tyr1007 (VLPQDKEyYKVKEPG), Tyr201 (DQTPLAIyNSISYKT), Tyr813 (NSLFTPDyELLTEND), Tyr972 (EYLGTKRyIHRDLAT).
  Evidence (PMID 15143187; Homo sapiens, HEK-293 cell): JAK2 is autophosphorylated on tyrosines 221 and 1007. tyrosines 221 and 570 in JAK2 may serve as regulatory sites in JAK2, with phosphorylation of tyrosine 221 increasing kinase activity and phosphorylation of tyrosine 570 decreasing kinase activity
  Evidence (PMID 19364823; Homo sapiens, HEK-293 cell; 16705160:The effect of Ser523 on Jak2 function was independent of Tyr570-mediated inhibition.): Analysis of in vitro autophosphorylated jak2while cytokine receptor stimulation mediates the phosphorylation of both tyr317 and tyr637, these residues oppositely regulate jak2-dependent signaling: the mutation of tyr317 enhances jak2 function, suggesting a role for the phosphorylation of tyr317 in the inhibition of jak2. Conversely, mutation of tyr637 reduces jak2 signaling, suggesting a role for the phosphorylation of this residue in the activation of jak2.
  Evidence (PMID 9111318; in vitro): Multiple autophosphorylation sites on Jak2, including Y1007 and Y1008. Activation of Jak2 catalytic activity requires phosphorylation of Y1007 in the kinase activation loop.
  Evidence (PMID 17027227; Chlorocebus aethiops, COS-7 cell): Site of Jak2 tyrosine autophosphorylation; namely, tyrosine 201. Jak2 tyrosine residue 201 was the principal mediator of SHP-2 binding as conversion of this tyrosine residue to phenylalanine abolished this interaction
  Evidence (PMID 15121872; Homo sapiens, HEK-293 cell; 16705160:The effect of Ser523 on Jak2 function was independent of Tyr570-mediated inhibition.): Tyrosine 813 is a site of jak2 autophosphorylation critical for activation of jak2 by sh2-b betawe show that phosphorylation of tyrosine 813 is required for the sh2 domain-containing adapter protein sh2-b beta to bind jak2 and to enhance the activity of jak2 and stat5b.
  Evidence (PMID 20304997; Homo sapiens, HEK-293 cell): Tyrosines 868, 966, and 972 in the kinase domain of jak2 are autophosphorylated and required for maximal jak2 kinase activity

JAK2 down-regulates the activity of JAK2 by phosphorylation at Tyr570 (VRREVGDyGQLHETE), Ser523 (GVSDVPTsPTLQRPT).
  Evidence (PMID 15143187; Homo sapiens, HEK-293 cell): JAK2 is autophosphorylated on tyrosines 221 and 1007. tyrosines 221 and 570 in JAK2 may serve as regulatory sites in JAK2, with phosphorylation of tyrosine 221 increasing kinase activity and phosphorylation of tyrosine 570 decreasing kinase activity
  Evidence (PMID 21841788; Homo sapiens): The jak2 jh2 domain functions as a negative regulator and is presumed to be a catalytically inactive pseudokinase, but the mechanism(s) for its inhibition of jak2 remains unknown. Here we show that jh2 is a dual-specificity protein kinase that phosphorylates two negative regulatory sites in jak2: ser523 and tyr570.

JAK2 acts, with unknown effect, on JAK2 by phosphorylation at Tyr1007 (VLPQDKEyYKVKEPG).
  Evidence (PMID 9111318; in vitro): Within the Jak2 kinase domain, there is a region that has considerable sequence homology to the regulatory region of the insulin receptor and contains two tyrosines, Y1007 and Y1008, that are potential regulatory sites. Y1007 and Y1008 are sites of trans- or autophosphorylation in vivo and in in vitro kinase reactions. Mutation of Y1007, or both Y1007 and Y1008, to phenylalanine essentially eliminated kinase activity, whereas mutation of Y1008 to phenylalanine had no detectable effect on kinase activity

JAK2 down-regulates JAK2 by phosphorylation at Tyr317 (TEQDLQLyCDFPNII).
  Evidence (PMID 19364823; Homo sapiens, HEK-293 cell; 16705160:the phosphorylation of Jak2 on Ser523 inhibits Jak2 activity and represents a novel mechanism for the regulation of Jak2-dependent cytokine signaling.): Analysis of in vitro autophosphorylated jak2while cytokine receptor stimulation mediates the phosphorylation of both tyr317 and tyr637, these residues oppositely regulate jak2-dependent signaling: the mutation of tyr317 enhances jak2 function, suggesting a role for the phosphorylation of tyr317 in the inhibition of jak2. Conversely, mutation of tyr637 reduces jak2 signaling, suggesting a role for the phosphorylation of this residue in the activation of jak2.

JAK2 up-regulates the activity of STAT6 by phosphorylation.
  Evidence (PMID 9852261; Homo sapiens): Stat6 activation is mediated through jak1 and jak2 tyrosine kinases.
  Evidence (PMID 18852293; Homo sapiens, macrophage): Downstream intracellular signaling from the IL-4IL-4Rc complex involves activation of the Jak1 and Jak3 kinases, phosphorylation of the Stat6 transcription factor, and activation of the insulin receptor substrate (IRS)-2 and Dok2-signaling intermediates. IL-13 initially binds to IL-13R1 with intermediate affinity, and then heterodimerizes with IL-4R. The IL-13IL-13R1IL-4R complex activates the Tyk2, Jak2, and Jak1 kinases and Stat6.

JAK2 up-regulates the activity of STAT3 by phosphorylation at Tyr705 (DPGSAAPyLKTKFIC).
  Evidence (PMID 9575217; Homo sapiens, Hep-G2 cell): Activation of wild type stat3: il-6 treatment causes stat3 recruitment to receptor tyrosine phosphopeptides (gp130) where it is phosphorylated on tyrosine 705 (y) by jak kinase
  Evidence (PMID 9575217; Homo sapiens, Hep-G2 cell): Inactive cytoplasmic STATs are recruited to the activated receptor by docking of the STAT SH2 domain to selected receptor tyrosine phosphopeptides, where they are in turn phosphorylated on a single tyrosine by Jak kinases. Has been identified tyrosine 705 of Stat3 as the likely site of phosphorylation by Jak kinases during signal transduction.

STAT3 (Signal transducer and activator of transcription 3) up-regulates M2_polarization (phenotype) (indirect).
  Evidence (PMID 10347215; Homo sapiens): The data presented this far show that the JAK-STAT signaling pathway and specifically Stat3 and Jak1 are required for induction of IL-10-dependent anti-inflammatory and developmental responses in macrophages.

STAT6 (Signal transducer and activator of transcription 6) down-regulates the activity of PPARG (indirect).
  Evidence (PMID 24948596; Mus musculus): IL-4 was shown to inhibit lipid accumulation in adipose tissue by a mechanism that includes activation of Stat6, which suppresses PPARα transcriptional activity

STAT6 increases the expression of SOCS1 by transcriptional regulation.
  Evidence (PMID 17093501; Homo sapiens): We found that IL-4, like IFN-gamma, induces rapid de novo expression of SOCS-1 in primary macrophages. Induction of SOCS-1 gene expression by IL-4 is STAT6-dependent.

STAT6 increases the expression of KDM6B by transcriptional regulation (indirect).
  Evidence (PMID 19567879; Homo sapiens): We demonstrate that IL-4dependent Jmjd3 expression is mediated by STAT6, a major transcription factor of IL-4mediated signaling. After IL-4 stimulation, activated STAT6 is increased and binds to consensus sites at the Jmjd3 promoter.

STAT6 up-regulates M2_polarization (phenotype) (indirect).
  Evidence (PMID 22025054; Homo sapiens): IL-4R signals through a JAKSTAT6 pathway, and many of the genes associated with mouse M2 macrophages are regulated by STAT6, including arginase 1 (Arg1), macrophage mannose receptor 1 (Mrc1; also known as Cd206), resistin-like-? (Retnla; also known as Fizz1) and chitinase 3-like 3 (Chi3l3; also known as Ym1).

STAT6 increases the expression of PPARG by transcriptional regulation (indirect).
  Evidence (PMID 20508200; Homo sapiens, macrophage): Phosphorylated STAT6 dimerizes and translocates to the nucleus where it induces the expression of its target genes, including markers (Arg1, Chi3l3, Mrc1, Mgl1, and Retnla) and regulators (Pparalpha, Ppargamma and PGC-1?) of alternative activation.

STAT6 down-regulates the activity of NfKb-p65/p50 (complex) by binding.
  Evidence (PMID 10982806; Homo sapiens, macrophage): STAT6 mediates suppression of STAT1 and NF-kB-dependent transcription by distinct mechanisms. Both processes are dependent upon the STAT6 transactivation domain and may involve sequestration of necessary but different transcriptional coactivator proteins. These two suppressive mechanisms are controlled differentially by the nature of the STAT6 DNA-binding site

KDM6B (Lysine-specific demethylase 6B) up-regulates M2_polarization (phenotype) (indirect).
  Evidence (PMID 22378047; Homo sapiens): IL-4-induced c-Myc activity controls a subset of M2-associated genes. IL-4 also induces the M2-polarizing JMJD3-IRF4 axis to inhibit IRF5-mediated M1 polarization.

KDM6B increases the expression of IRF4 by transcriptional regulation.
  Evidence (PMID 22025054; Homo sapiens, macrophage): JMJD3 seems to function by controlling expression of the transcription factor IRF4, which in turn is required for M2 polarization of macrophages in vitro and in vivo. Although this pathway is strongly supported by genetic.

KDM6B down-regulates M1_polarization (phenotype) (indirect).
  Evidence (PMID 22378047; Homo sapiens): IL-4-induced c-Myc activity controls a subset of M2-associated genes. IL-4 also induces the M2-polarizing JMJD3-IRF4 axis to inhibit IRF5-mediated M1 polarization.

SOCS1 (Suppressor of cytokine signaling 1) destabilizes JAK2 by ubiquitination.
  Evidence (PMID 14522994; Homo sapiens): Shp-2 regulates socs-1-mediated janus kinase-2 ubiquitination/degradation downstream of the prolactin receptor

PPARG (Peroxisome proliferator-activated receptor gamma) down-regulates STAT3 (indirect).
  Evidence (PMID 17681149; Homo sapiens, macrophage): Transcriptional repression of inflammatory response genes occurs by negative interference of PPARg with the nuclear factor kB (NF-kB), signal transducer and activator of transcription (STAT), and activating protein 1 (AP-1) signaling pathways

PPARG represses the expression of NfKb-p65/p50 (complex) (indirect).
  Evidence (PMID 17681149; Homo sapiens, macrophage): Transcriptional repression of inflammatory response genes occurs by negative interference of PPARg with the nuclear factor kB (NF-kB), signal transducer and activator of transcription (STAT), and activating protein 1 (AP-1) signaling pathways

PPARG up-regulates M2_polarization (phenotype) (indirect).
  Evidence (PMID 17681149; Homo sapiens): This mechanism is mainly operative in native monocytes that, in the presence of an appropriate M2 stimulus such as IL-4, can be primed by PPARg ligands to an enhanced M2 phenotype.

NfKb-p65/p50 (complex: NFKB1, RELA) increases the expression of IL4 by transcriptional regulation (indirect).
  Evidence (PMID 15048722; Homo sapiens, T-lymphocyte): We demonstrate that NF-kappa B binds to the IL-4 promoter in vivo upon T cell activation. Inhibition of NF-kappa B nuclear translocation in living cells blocked binding of NF-kappa B to the IL-4 promoter. The data provide first evidence that NF-kappa B is directly involved in IL-4 transcription

NfKb-p65/p50 (complex) up-regulates M1_polarization (phenotype) (indirect).
  Evidence (PMID 30060484; Homo sapiens): The bacterial endotoxin LPS is a known agonist of TLR2 that activates the expression of proinflammatory cytokines and the phosphorylation of MAPKs and NFκB [49]. In addition, the activation of the MAPK and NFκB signaling cascades drive inflammation and macrophage polarization.

M2_polarization (phenotype) up-regulates IL4 (indirect).
  Evidence (PMID 32454942; Homo sapiens, macrophage): Macrophages and microglia show a high plasticity and have been arbitrarily classified into "M1" (proinflammatory) and "M2" (prorepair, anti-inflammatory) phenotypes depending on their activation state, although it is now widely accepted that this classification is hugely oversimplified, particularly for microglia, and only partially reflects the real situation. M2 polarized cells express a variety of anti-inflammatory mediators, such as IL-4, IL-10, and transforming growth factor-β (TGF-β), and contribute to immunoregulation

IL4 (Interleukin-4) up-regulates the activity of IL4R by binding.
  Evidence (PMID 18852293; Homo sapiens, macrophage): IL-4 signals through the type I (IL-4Ralpha/common gamma-chain [gammac]) and the type II (IL-4Ralpha/-13Ralpha1) IL-4 receptors, whereas IL-13 utilizes only the type II receptor.

IL4 up-regulates IL4R by binding.
  Evidence (PMID 10219247; in vitro): Nterleukin-4 (il-4) is a principal regulatory cytokine during an immune response and a crucial determinant for allergy and asthma. Il-4 binds with high affinity and specificity to the ectodomain of the il-4 receptor alpha chain (il4-bp).
  Evidence (PMID 12704343; Homo sapiens): IL-4R Is a 140-kd protein that binds il-4 with high affinity

IRF4 (Interferon regulatory factor 4) up-regulates M2_polarization (phenotype) (indirect).
  Evidence (PMID 22378047; Homo sapiens): IL-4-induced c-Myc activity controls a subset of M2-associated genes. IL-4 also induces the M2-polarizing JMJD3-IRF4 axis to inhibit IRF5-mediated M1 polarization.
  Evidence (PMID 20729857; Homo sapiens): We found Irf4 to be one of the direct targets of Jmjd3-mediated demethylation. Finally, we found that Irf4 is a transcription factor crucial for the induction of M2 macrophage responses.

IRF4 down-regulates M1_polarization (phenotype) (indirect).
  Evidence (PMID 22378047; Homo sapiens): IL-4-induced c-Myc activity controls a subset of M2-associated genes. IL-4 also induces the M2-polarizing JMJD3-IRF4 axis to inhibit IRF5-mediated M1 polarization.

IRF4 increases the expression of IL4 by transcriptional regulation (indirect).
  Evidence (PMID 11956291; Homo sapiens, T-lymphocyte): IRF4 synergizes with NFATc2 and the IL-4-inducing transcription factor, c-maf, to augment IL-4 promoter activity as well as to elicit significant levels of endogenous IL-4 production

Genes: IL13, IL4, IL4R, IRF4, JAK2, KDM6B, NFKB1, PPARG, RELA, SOCS1, STAT3, STAT6

Pathway: Macrophage: IL4
SIGNOR pathway: SIGNOR-MacroIL4

Interleukin-4 (IL4) is a cytokine produced by T-helper cells, mast cells, basophils and eosinophils. This cytokine can elicit many responses, some of which are associated with allergy and asthma. IL4 is capable of exerting its biological activities through interaction with two cell surface receptor complexes - Type I IL4 receptor and Type II IL4 Receptor. The Type I receptors activate JAK1 and 3. The activated JAK phosphorylates tyrosine residues of the cytoplasmic tails of the receptor which then serve as docking sites for a number of adaptor or signaling molecules including STAT6. Activated STAT6 dimerizes, translocates into the nucleus and transcriptionally actives genes responsive to IL4.